MNXR168515: reaction in the MetaNetX namespace

Reaction: 2 a 1-acylglycerol = a 1,2-diacylglycerol + glycerol
Not balanced or not checked.

The same reaction in each source database:
- Rhea 44432: 2 a 1-acylglycerol = a 1,2-diacylglycerol + glycerol
